cd58 (ZFIN:ZDB-GENE-190523-2)
Organism: Danio rerio
Type: Gene Ontology causal activity model

Other statements:
- cd58 (located in plasma membrane) [direct assay: PMID 29904386]